BZW1: innate immunity interactions
Curated in InnateDB. Organism: Homo sapiens.

- CDK2 physically associates with BZW1 (physical association). coimmunoprecipitation, embryonic stem cell line, PMID 21319273